Graphical abstract summarizing the effects and mechanisms of ZNF185 induction of apoptosis in KGN cells under iron overload conditions
Iron-responsive ZNF185 overexpression drives mitochondrial fission and endoplasmic reticulum stress via cytoskeletal remodeling in granulosa cells. Zhaoyue Huang, et al. Cell Death Discov. 2025;11(NA). PMC12394633, F7

ZNF185 led to the recruitment of Drp1 enzyme, excessive mitochondrial division, and an increase in ROS levels, ultimately resulting in apoptosis through the mitochondrial pathway. Meanwhile, ZNF185 induced apoptosis through endoplasmic reticulum stress

Text mining of the figure suggests these Homo sapiens genes: ZNF185, ZNF629, ZNF44, ZNF436, ZNF501, ZNF569, ZNF763, ACTA1, ACTA2, ACTB, ACTC1, ACTG1, ACTG2, CRMP1, UTRN, DENR, DNM1L, DAPK2
